Organism: Bacillus anthracis (strain A0248)

Sub-pathway: 5-aminolevulinate from L-glutamyl-tRNA(Glu)
Step 1 of 2: Glutamyl-tRNA reductase, gene hemA (BAA_4716), UniProt C3P9F1, EC 1.2.1.70
  (S)-4-amino-5-oxopentanoate + tRNA(Glu) + NADP(+) = L-glutamyl-tRNA(Glu) + NADPH + H(+) [RHEA:12344]
  Function: Catalyzes the NADPH-dependent reduction of glutamyl-tRNA(Glu) to glutamate 1-semialdehyde (GSA).
  Evidence for the pathway: by sequence model
Step 2 of 2: Glutamate-1-semialdehyde 2,1-aminomutase 1, gene hemL1 (BAA_0593), UniProt C3PCZ3, EC 5.4.3.8
  (S)-4-amino-5-oxopentanoate = 5-aminolevulinate [RHEA:14265]
  Cofactors: pyridoxal 5'-phosphate
  Location: Cytoplasm
  Evidence for the pathway: by sequence model
Step 2 of 2: Glutamate-1-semialdehyde 2,1-aminomutase 2, gene hemL2 (BAA_4711), UniProt C3P9E6, EC 5.4.3.8
  (S)-4-amino-5-oxopentanoate = 5-aminolevulinate [RHEA:14265]
  Cofactors: pyridoxal 5'-phosphate
  Location: Cytoplasm
  Evidence for the pathway: by sequence model

Sub-pathway: coproporphyrinogen-III from 5-aminolevulinate
Step 2 of 4: Porphobilinogen deaminase, gene hemC (BAA_4714), UniProt C3P9E9, EC 2.5.1.61
  4 porphobilinogen + H2O = hydroxymethylbilane + 4 NH4(+) [RHEA:13185]
  Cofactors: dipyrromethane
  Evidence for the pathway: by sequence model

Pathway: protoporphyrin-IX biosynthesis (porphyrin-containing compound metabolism) in Bacillus anthracis (strain A0248).
